salicyl alcohol
Homo sapiens, Comparative Toxicogenomics Database, MeSH C010631

Interactions in context:
- ALB protein binds to and affects the transport of salicyl alcohol (PMID 8831264)
- [2-(2-cresyl)-4H-1-3-2-benzodioxaphosphorin-2-oxide binds to and results in decreased activity of BCHE protein] which results in increased abundance of salicyl alcohol (PMID 22898212)
